Causal activity model. Organism: Schizosaccharomyces pombe.

1. 1-phosphatidylinositol-4-phosphate 5-kinase activity, enabled by its3 [biological aspect of ancestor: GO_REF:0000033]
   occurs in: lateral plasma membrane (existence overlaps mitotic interphase) [PMID 10950958]
   output: 1-phosphatidyl-1D-myo-inositol 4,5-bisphosphate [GO_REF:0000033]
   part of: phosphatidylinositol phosphate biosynthetic process [GO_REF:0000033, PMID 15249580, PMID 29975157]
   provides input for step 6 (mid1 phosphatidylinositol-4,5-bisphosphate binding) [biological aspect of ancestor: GO_REF:0000033]
2. phosphatidylinositol-4,5-bisphosphate sensor activity, enabled by opy1 [experimental: PMID 33172987]
   input: 1-phosphatidyl-1D-myo-inositol 4,5-bisphosphate [PMID 33172987]
   occurs in: cell division site (existence overlaps mitotic M phase) [PMID 16823372]
   part of: mitotic cytokinesis [PMID 33172987]
3. protein serine/threonine kinase activity, enabled by cdr2
   happens during: mitotic interphase
   occurs in: medial cortex [PMID 15454577]
   part of: mitotic cytokinesis, division site positioning
   directly positively regulates (+) step 6 (mid1 phosphatidylinositol-4,5-bisphosphate binding)
4. guanyl-nucleotide exchange factor activity, enabled by gef2 [experimental: PMID 23966468]
   happens during: mitotic interphase
   occurs in: medial cortical node [PMID 23349808, PMID 23966468]
   part of: mitotic cytokinesis, division site positioning [PMID 23966468]
   is constitutively upstream of step 6 (mid1 phosphatidylinositol-4,5-bisphosphate binding) [experimental: PMID 23966468]
5. protein binding, enabled by nod1 [physical interaction: PMID 23966468]
   occurs in: medial cortical node [PMID 23349808, PMID 23966468]
   part of: mitotic cytokinesis, division site positioning [PMID 23349808, PMID 23966468]
   is constitutively upstream of step 6 (mid1 phosphatidylinositol-4,5-bisphosphate binding) [physical interaction: PMID 23966468]
6. phosphatidylinositol-4,5-bisphosphate binding, enabled by mid1
   happens during: mitotic G2 phase
   input: 1-phosphatidyl-1D-myo-inositol 4,5-bisphosphate
   occurs in: medial cortex [PMID 20870879, PMID 8946912]
   part of: mitotic cytokinesis, division site positioning [PMID 15928091, PMID 19427212, PMID 9852154]

Gene products: cdr2, gef2, its3, mid1, nod1, opy1

Model: mitotic cytokinesis, division site positioning (GO:1902408) (G2)
Duc1 binds PM PI(4,5)P2 at ER-PM contacts where it promotes proper Its3 PM distribution, promotes PM PI(4,5)P2 synthesis, and therefore contributes to proper CR-PM anchoring.